MNXR151520: reaction in the MetaNetX namespace

Reaction: gibberellin A20 + CO2 = gibberellin A19
Not balanced or not checked.
Compounds:
- gibberellin A20 (MNXM1364181; chebi:58526), C19H23O5, charge -1, SMILES C=C1C[C@]23C[C@@]1(O)CC[C@H]2[C@@]12CCC[C@@](C)(C(=O)O1)[C@H]2[C@@H]3C(=O)[O-]
- CO2 (MNXM13; chebi:16526), CO2, charge 0, SMILES O=C=O
- gibberellin A19 (MNXM732858; chebi:58587), C20H24O6, charge -2, SMILES C=C1C[C@]23C[C@@]1(O)CC[C@H]2[C@]1(C=O)CCC[C@@](C)(C(=O)[O-])[C@H]1[C@@H]3C(=O)[O-]
EC numbers: 1.14.11

The same reaction in each source database:
- SABIO-RK 3564: Gibberellin A19 = CO2 + Gibberellin A20
